TASL-SLC15A4, endolysosomal TLR signalling complex
Organism: Homo sapiens
Complex Portal accession: CPX-12765
Also called: SLC15A4-CXorf21 complex; PTR4-TASL complex; PHT1-TASL complex
Assembly: Heterodimer

Positive regulator of the innate immune response via toll-like receptor (TLR) activation to promote the induction of proinflammatory mediators and type I interferons; Complex formation results in the recruitment and activation of IRF5 (Q13568) downstream of endolysosomal toll-like receptors TLR7, TLR8 and TLR9.

Properties: In its apo state, SLC15A4 is positioned on the lysosomal membrane and adopts an outward-facing conformation. Upon TASL recruitment, SLC15A4 transitions to an inward-facing conformation, exposing the TASL-binding pocket on the cytosolic side and enabling TASL binding. Activation of TLR7-9 leads to phosphorylation of the TASL-SLC15A4 (this complex), which in turn promotes the recruitment and activation of the transcription factor IRF5. Phosphorylated IRF5 then dimerizes and translocates to the nucleus, where it drives the expression of pro-inflammatory cytokines. A selective inhibitor can stabilize SLC15A4 in its outward-facing state, preventing TASL interaction and thereby disrupting endolysosomal TLR signalling.

Gene Ontology: positive regulation of toll-like receptor 7 signaling pathway (GO:0034157); positive regulation of toll-like receptor 9 signaling pathway (GO:0034165); positive regulation of toll-like receptor 8 signaling pathway (GO:0034161); positive regulation of innate immune response (GO:0045089); lysosomal membrane (GO:0005765)

Components:
- SLC15A4 (Solute carrier family 15 member 4, UniProt Q8N697), 1 copy
- TASL (TLR adapter interacting with SLC15A4 on the lysosome, UniProt Q9HAI6), 1 copy

Disease: Systemic lupus erythematosus (SLE) [MONDO:0007915]. An autoimmune multi-organ disease typically associated with vasculopathy and autoantibody production. Most patients have antinuclear antibodies (ANA). The presence of anti-dsDNA or anti-Smith antibodies are highly-specific. Abnormal functioning of TASL-SLC15A4 and IRF5 is associated with SLE.
Reactome: R-HSA-9860285
PDB structures: 8JZU, 8WX5
EMDB maps: EMD-36753, EMD-37901
hu.MAP: huMAP3_02818.1
Evidence: physical interaction evidence used in manual assertion (ECO:0000353); intact:EBI-26613257
References: PMID 39719710, PMID 32433612, PMID 33961781, PMID 37527038, PMID 37863913